# CCDC17
Organism: Homo sapiens
Identifier: Q96LX7
Protein name: Coiled-coil domain-containing protein 17

Regulation collected from pathway and interaction resources:
FGFR3 (Fibroblast growth factor receptor 3) acts on CCDC17 [HPRD, PhosphoPoint, SPIKE; PMID 16169070, 17145710]

Intercellular roles and location: intracellular